Proteins with conserved phosphatase related superfamily domains

Organism: Plasmodium falciparum 3D7
Source: Malaria Parasite Metabolic Pathways (MPMP)

Roles in the map and the genes that fill them:
- PF3D7_0314400: serine/threonine protein phosphatase 6, putative
- PF3D7_0802800: serine/threonine protein phosphatase 2B catalytic subunit A
- PF3D7_0918000: glideosome-associated protein 50 secreted acid phosphatase
- PF3D7_0925400: protein phosphatase-beta
- PF3D7_0927700: serine/threonine protein phosphatase 4, putative
- PF3D7_1018200: serine/threonine protein phosphatase 8, putative
- PF3D7_1206000: shewanella-like protein phosphatase 2
- PF3D7_1355500: serine/threonine protein phosphatase 5
- PF3D7_1403900: serine/threonine protein phosphatase cpped1
- PF3D7_1406700: vacuolar protein sorting-associated protein 29
- PF3D7_1414400: serine/threonine protein phosphatase PP1
- PF3D7_1423300: serine/threonine protein phosphatase 7
- PF3D7_1464600: serine/threonine protein phosphatase uis2, putative
- PF3D7_1466100: protein phosphatase containing kelch-like domains
- PF3D7_1469200: shewanella-like protein phosphatase 1, putative
- PF3D7_0107800: double-strand break repair protein MRE11
- PF3D7_0912400: alkaline phosphatase, putative
- PF3D7_1340600: RNA lariat debranching enzyme, putative
- PF3D7_1430300: acid phosphatase, putative
- PF3D7_0208400
- PF3D7_0310300: phosphoglycerate mutase, putative
- PF3D7_0413500: phosphoglucomutase-2
- PF3D7_1120100: phosphoglycerate mutase, putative
- PF3D7_0515900: NLI interacting factor-like phosphatase, putative
- PF3D7_0726900: mitochondrial import inner membrane translocase subunit TIM50, putative
- PF3D7_1012700: NLI interacting factor-like phosphatase, putative
- PF3D7_1226100: haloacid dehalogenase-like hydrolase, putative
- PF3D7_1355700: NLI interacting factor-like phosphatase, putative
- PF3D7_1363200: bifunctional polynucleotide phosphatase/kinase
- PF3D7_0715000: 4-nitrophenylphosphatase
- PF3D7_0817400: phosphatase, putative
- PF3D7_1118400: haloacid dehalogenase-like hydrolase, putative
- PF3D7_0303200: lipin, putative
- PF3D7_0625000: sphingomyelin synthase 1, putative
- PF3D7_0805600
- PF3D7_1138500: protein phosphatase 2C protein phosphatase PPM2
- PF3D7_0410300: protein phosphatase PPM1, putative
- PF3D7_0520100: protein phosphatase PPM9, putative

Category: Biochemistry > Post-translational - Single amino acid modification
